# LILRB3
Organism: Homo sapiens
Protein name: Leukocyte immunoglobulin-like receptor subfamily B member 3

Ligands in cell-cell communication lists:
1. ANGPTL1 (Angiopoietin-related protein 1): listed by CellChatDB (via LIANA), CellChatDB v2, ConnectomeDB2025, LIANA consensus, NicheNet v2; ANGPTL signalling; secreted signaling; PMID 24478758, 22660330
2. ANGPTL2 (Angiopoietin-related protein 2): listed by CellChatDB (via LIANA), CellChatDB v2, ConnectomeDB2025, LIANA consensus, NicheNet v2; ANGPTL signalling; secreted signaling; PMID 24478758, 22660330
3. ANGPTL7 (Angiopoietin-related protein 7): listed by CellChatDB (via LIANA), CellChatDB v2, ConnectomeDB2025, LIANA consensus, NicheNet v2; ANGPTL signalling; secreted signaling; PMID 24478758, 22660330
4. BTNL8 (Butyrophilin-like protein 8): listed by Cellinker (via LIANA), NicheNet v2
5. MPZ (Myelin protein P0): listed by Cellinker (via LIANA), NicheNet v2
6. ANGPTL5 (Angiopoietin-related protein 5): listed by ConnectomeDB2025; PMID 22660330
7. APOE (Apolipoprotein E): listed by ConnectomeDB2025; PMID 36588123
8. FCGR1A (High affinity immunoglobulin gamma Fc receptor I): listed by Cellinker (via LIANA)
9. LY6G6F (Lymphocyte antigen 6 complex locus protein G6f): listed by NicheNet v2
10. MOG (Myelin-oligodendrocyte glycoprotein): listed by Cellinker (via LIANA)
11. TNFRSF12A (Tumor necrosis factor receptor superfamily member 12A): listed by Cellinker (via LIANA)